The Lactoloccin 972 Immunity Protein (Lactococcin IP) Family (TC 9.A.7)

Transporter Classification Database family. Class 9: Incompletely Characterized Transport Systems; subclass 9.A: Recognized transporters of unknown biochemical mechanism.

A single sequenced protein comprises the lactococcin 972 family (1.C.37.1.1). This protein is plasmid-encoded in Lactococcus lactis. The mature protein is 66 aas long, but it is exported as a 91-residue precursor via the Sec (PSII) protein secretory pathway, being cleaved extracellularly. It is encoded within a 2 cistron operon that also encodes a 563-residue immunity protein with 7 putative TMSs. Two transcripts are made: one encompasses the whole operon and is synthesized during the exponential growth phase; the other includes only the bacteriocin structural gene and is made both during the exponential and stationary growth phases. Distant homologues are found in other firmicutes.